MIR4793 (Homo sapiens): relations recorded in Comparative Toxicogenomics Database

MIR4793 is affected by decabromodiphenyl ether [PMID 34166751].